Pathway: 1,4-dihydroxy-2-naphthoate biosynthesis
Organism: Cyanidium caldarium (Red alga)

Class: Quinol/quinone metabolism

Sub-pathway: 1,4-dihydroxy-2-naphthoate from chorismate
Step 6 of 7: 1,4-dihydroxy-2-naphthoyl-CoA synthase, gene menB, UniProt Q9TM10, EC 4.1.3.36
  2-succinylbenzoyl-CoA + H(+) = 1,4-dihydroxy-2-naphthoyl-CoA + H2O [RHEA:26562]
  Cofactors: hydrogencarbonate
  Location: Plastid, chloroplast
  Function: Converts o-succinylbenzoyl-CoA (OSB-CoA) to 1,4-dihydroxy-2-naphthoyl-CoA (DHNA-CoA).
